Type: complex
Organism: Homo sapiens

Targets:
[this complex] up-regulates the activity of RABGEF1 by relocalization. PMID 27411398
[this complex] up-regulates the quantity of oligopeptide (small molecule) by relocalization. PMID 25720354

Regulator: AP-1/clathrin vescicle
Identifier: SIGNOR-C251
Members: 1-phosphatidyl-1D-myo-inositol 4-phosphate, CLTA, CLTB, CLTCL1, CLTC, AP-1 complex